Water Pollutants, Chemical
Solea solea, Comparative Toxicogenomics Database, MeSH D014874

Water Pollutants, Chemical results in increased expression of mRNA:
- CYP1A1, CYP3A, ESR1, PPARA, PPARB, RXRA, THRA (PMID 22217502)
